Type: protein
Organism: Homo sapiens

Curated causal relations that act on it:
- ATAT1 (Alpha-tubulin N-acetyltransferase 1) stabilizes [this protein] by acetylation at Lys40 (DGQMPSDkTIGGGDD).
  Evidence (PMID 29703898; in vitro): Alpha-Tubulin acetyltransferase (alphaTAT1) is the major α-tubulin lysine-40 (K40) acetyltransferase in mammals, nematodes, and protozoa, and its activity plays a conserved role in several microtubule-based processes. The tubulin subunits of microtubules are acetylated, and lysine-40 (K40) of the alpha-tubulin subunit has been identified as an important conserved site of microtubule acetylation (6–8). This modification is considered a hallmark of stable, long-lived microtubules
- Elongator complex (complex: ELP1, ELP6, ELP2, ELP5, ELP4, ELP3) up-regulates the activity of [this protein] by acetylation.
  Evidence (PMID 19185337; Homo sapiens, HEK-293 cell): Elongator Subunits Interact with the Microtubules and Are Required for Proper Acetylation of α-Tubulin.
- NUMA1 (Nuclear mitotic apparatus protein 1) up-regulates [this protein] by binding.
  Evidence (PMID 11956313; Homo sapiens): Direct binding of numa to tubulin is mediated by a novel sequence motif in the tail domain that bundles and stabilizes microtubules.
- TTL (Tubulin--tyrosine ligase) down-regulates [this protein] by tyrosination.
  Evidence (PMID 22020298; Homo sapiens): Tubulin tyrosine ligase (ttl) adds a c-terminal tyr to __tubulin as part of a tyrosination/detyrosination cycle present in most eukaryotic cells. / ttl inhibits spontaneous tubulin polymerization

Regulated entity: TUBA1C
Identifier: Q9BQE3
Protein name: Tubulin alpha-1C chain